EC 2.1.1.143, 24-methylenesterol C-methyltransferase (SABIO-RK enzyme)
Other names: S-adenosyl-L-methionine:24-methylenelophenol C-methyltransferase; SMT2; 24-methylenelophenol C-241-methyltransferase
Class: Transferases > Transferring one-carbon groups > Methyltransferases

Reactions measured:
- S-Adenosyl-L-methionine + 24-Methylene lophenol <-> S-Adenosyl-L-homocysteine + 24-Ethylidene lophenol
- S-Adenosyl-L-methionine + 24-Methylenecycloartanol <-> S-Adenosyl-L-homocysteine + 24-Methylene lophenol
- S-Adenosyl-L-methionine + 24(28)-Methylenelanosterol <-> Unknown + S-Adenosyl-L-homocysteine